# LDB1 (LIM domain binding 1)

Organism: Homo sapiens
Source: TRRUST v2
Content: regulatory links found by sentence-based text mining and checked by hand

Repressed targets (1):
- TCF3 (transcription factor 3): PMID 10767331

Targets, direction not stated (1):
- BMP7 (bone morphogenetic protein 7): PMID 17452977
